Reaction: H+ + NADPH + 5-Oxoavermectin ''1b'' aglycone <-> NADP+ + Avermectin B1b aglycone (SABIO-RK)